ANKS4B: pathway-derived functional interactions
Reactome functional interaction network. Organism: Homo sapiens.

ANKS4B is acted on by [expression control] HNF4A.